MNXR204177: reaction in the MetaNetX namespace

Reaction: 1-O-octadecyl-sn-glycero-3-phosphocholine (MNXM1106897) [side 1] = 1-O-octadecyl-sn-glycero-3-phosphocholine (MNXM1106897) [side 2]
Mass and charge balanced. Transport between compartments.
Compounds:
- 1-O-octadecyl-sn-glycero-3-phosphocholine (MNXM1106897; chebi:75216), C26H56NO6P, charge 0, SMILES CCCCCCCCCCCCCCCCCCOC[C@@H](O)COP(=O)([O-])OCC[N+](C)(C)C

The same reaction in each source database:
- VMH AK2LGCHOLt1: 1-alkyl 2-lysoglycerol 3-phosphocholine [extracellular] => 1-alkyl 2-lysoglycerol 3-phosphocholine [cytosol]
